Organism: Homo sapiens

Regulation collected from pathway and interaction resources:
1. Binding partners, no direction known: BFSP2 [HINT, HuRI, IntAct; PMID 33961781, 32296183]; C4orf46 [HINT, HuRI, IntAct; PMID 33961781, 32296183]; CDR2 [HINT, HuRI, IntAct; PMID 33961781, 32296183]; [this gene product] [HuRI, IntAct; PMID 32296183]; PSME3 [HINT, HuRI, IntAct; PMID 33961781, 32296183]

Intercellular roles and location: intracellular

Target: CDR2L
Identifier: Q86X02
Protein name: Cerebellar degeneration-related protein 2-like